An enzyme

[Reaction]
- 3-geranyl-3-[(Z)-2-isocyanoethenyl]-1H-indole = hapalindole U

[Reactions in KEGG]
- 3-Geranyl-3-[(Z)-2-isocyanoethenyl]-1H-indole <=> Hapalindole U (R13314)

[Substrates]
- 3-geranyl-3-[(Z)-2-isocyanoethenyl]-1H-indole

[Products]
- hapalindole U

The enzyme described above: hapalindole U synthase
EC 5.5.1.36
Class: Isomerases > Intramolecular lyases > Intramolecular lyases (only sub-subclass identified to date)
Systematic name: 3-geranyl-3-[(Z)-2-isocyanoethenyl]-1H-indole cyclase (hapalindole U-forming)
Also called: ambU1/ambU4 (gene names); famC4/famC1 (gene names)

[Comment]
- Requires Ca2+. The enzyme, which belongs to the Stig cyclases, has been characterized from multiple species of the cyanobacterial genera Fischerella and Westiellopsis. Stig cyclases catalyse a three step process including a Cope rearrangement, 6-exo-trig cyclization and electrophilic aromatic substitution. The enzyme is a heterodimer of two different proteins (AmbU1 and AmbU4). On their own, AmbU1 catalyses a different reaction, producing 12-epi-hapalindole U (cf. EC 5.5.1.32, 12-epi-hapalindole U synthase) while AmbU4 appears to be inactive. Formation of hapalindole U leads to the biosynthesis of additional terpenoid indole alkaloids such as hapalindole G, ambiguine H, and ambiguine A.

[Orthologs]
- hapalindole H/12-epi-hapalindole U/12-epi-fischerindole U/hapalindole U synthase (K22971)

[History]
- EC 5.5.1.36 created 2024

[References]
- Zhu Q and Liu X. Discovery of a Calcium-Dependent Enzymatic Cascade for the Selective Assembly of Hapalindole-Type Alkaloids: On the Biosynthetic Origin of Hapalindole U. Angew Chem Int Ed Engl 56:9062-9066 (2017) PMID:28626997
- Li S et al. Control of Stereoselectivity in Diverse Hapalindole Metabolites is Mediated by Cofactor-Induced Combinatorial Pairing of Stig Cyclases. Angew Chem Int Ed Engl 59:8166-8172 (2020) PMID:32052896
